EC 1.4.9.1: methylamine dehydrogenase (amicyanin) (BRENDA) (part 3 of 3)

Shin, S.; Feng, M.; Davidson, V.L. Mutation of Trp93 of MauG to tyrosine causes loss of bound Ca2+ and alters the kinetic mechanism of tryptophan tryptophylquinone cofactor biosynthesis (2013), Biochem. J., 456, 129-137 .
Organisms: Paracoccus denitrificans
Protein: mauA (P22619) (AND P29894 alpha and beta subunits)
Cofactors: tryptophan tryptophylquinone TTQ, the catalytic cofactor of enzyme MADH. Activator enzyme MauG is involved in TTQ biosynthesis. Mutation of Trp93 of MauG to tyrosine causes loss of bound Ca2+ and alters the kinetic mechanism of tryptophan tryptophylquinone cofactor biosynthesis. The substrate for MauG-dependent TTQ biosynthesis is preMADH
Activators (+): MauG the diheme enzyme MauG catalyses a six-electron oxidation required for post-translational modification of preMADH (precursor of methylamine dehydrogenase) to complete the biosynthesis of its tryptophan tryptophylquinone, TTQ, cofactor. mutation of Trp93 of MauG to tyrosine causes loss of bound Ca2+ and alters the kinetic mechanism of tryptophan tryptophylquinone cofactor biosynthesis, overview. Whereas Ca2+-depleted wild-type MauG is inactive, W93Y MauG exhibits TTQ biosynthesis activity, although with much lower rate and highly unusual kinetic behaviour. The steady-state reaction exhibits a long lag phase, the duration of which is dependent on the concentration of preMADH, kinetic modeling. Analysis of th structures of Trp93 and Ca2+ site in MauG
Names used: MADH; methylamine dehydrogenase

Shin, S.; Yukl, E.T.; Sehanobish, E.; Wilmot, C.M.; Davidson, V.L. Site-directed mutagenesis of Gln103 reveals the influence of this residue on the redox properties and stability of MauG (2014), Biochemistry, 53, 1342-1349 .
Organisms: Paracoccus denitrificans
Protein: mauA (P22619), mauB (P29894) (alpha and beta subunits encoded by genes mauA and mauB)
Cofactors: tryptophan tryptophylquinone (TTQ, the catalytic cofactor of enzyme MADH. It is not an exogenous cofactor but is instead derived from posttranslational modifications of the beta subunits of MADH)
Activators (+): MauG (42 kDa activator enzyme of methylamine dehydrogenase, the MauG residue Gln103 is important for the redox properties and stability of MauG. The diheme enzyme MauG catalyzes a six electron oxidation that is required for the posttranslational modification of a precursor of methylamine dehydrogenase (preMADH) to complete the biosynthesis of its protein-derived cofactor, tryptophan tryptophylquinone (TTQ). The substrate for MauG that undergoes this posttranslational modification is a precursor protein of MADH (preMADH). It possesses a monohydroxylated residue betaTrp57. The reactions catalyzed by MauG occur in the following order: covalent cross-linking of monohydroxylated betaTrp57 to betaTrp108, incorporation of a second oxygen atom into the side chain of betaTrp57, and oxidation of the quinol species to the quinone. Catalysis requires long-range electron transfer because preMADH does not make direct contact with either heme of MauG. The electron transfer occurs via a hole-hopping mechanism in which Trp residues of MauG are reversibly oxidized. Steady-state kinetic parameters of the MauG-dependent biosynthesis of TTQ from preMADH, overview. Analysis of effects of the Q103 mutations on the visible absorption spectra of the diferric and diferrous redox states of MauG)
Function: physiological function (the diheme enzyme MauG catalyzes a six electron oxidation that is required for the posttranslational modification of a precursor of methylamine dehydrogenase (preMADH) to complete the biosynthesis of its protein-derived cofactor, tryptophan tryptophylquinone (TTQ). The substrate for MauG that undergoes this posttranslational modification is a precursor protein of MADH (preMADH). It possesses a monohydroxylated residue betaTrp57. The reactions catalyzed by MauG occur in the following order: covalent cross-linking of monohydroxylated betaTrp57 to betaTrp108, incorporation of a second oxygen atom into the side chain of betaTrp57, and oxidation of the quinol species to the quinone. Catalysis requires long-range electron transfer because preMADH does not make direct contact with either heme of MauG. The electron transfer occurs via a hole-hopping mechanism in which Trp residues of MauG are reversibly oxidized)
Crystal structure: purified preenzyme pre-MADH in complex with activator mutant Q103N MauG, X-ray diffraction structure determination and analysis

Nakai, T.; Deguchi, T.; Frebort, I.; Tanizawa, K.; Okajima, T. Identification of genes essential for the biogenesis of quinohemoprotein amine dehydrogenase (2014), Biochemistry, 53, 895-907 .
Organisms: Paracoccus denitrificans
Protein: mauA (P22619), mauB (P29894) (alpha and beta subunits encoded by genes mauA and mauB)
Cofactors: tryptophan tryptophylquinone (TTQ, the quinone cofactor of the enzyme. QhpG is involved in the quinone cofactor formation)
Function: evolution (the qhp genes are very widely distributed, not only in many Gram-negative species but also in a few Gram-positive bacteria, bacterial distribution of qhp and associated genes, overview. The subunits constituting QHNDH are encoded by ORF1 (alpha subunit), ORF4 (beta subunit), and ORF3 (gamma subunit). Of the other genes in the operon, ORF2 encodes an [Fe-S] cluster and S-adenosylmethionine (SAM)-binding protein, a member of the radical SAM superfamily, and ORF5 encodes a protein of approximately 22.5 kDa belonging to subfamily S8A of peptidase family S8 (the subtilisin family) with the conserved Asp/His/Ser catalytic triad characteristic of this subfamily); structural features of the gamma subunit clearly indicate that it must undergo multiple posttranslational modifications before it can form an active QHNDH complex with the alpha and beta subunits. The qhpG gene encodes a putative FAD-dependent monooxygenase, which is required for the generation of the quinone cofactor in the gamma subunit. The qhpR gene encodes an AraC family transcriptional regulator, which activates expression of the qhp operon in response to the addition of n-butylamine to the culture medium. The structural genes encoding the three QHNDH subunits constitute an operon harboring six apparent open reading frames (ORFs) that are transcribed in a coordinated manner upon addition of amines to the culture medium. QhpF serves as an efflux ABC transporter for translocation of the gamma subunit of QHNDH into the periplasm
Expression: up-regulated (an AraC family transcriptional regulator, ancoded by gene qhpR, activates expression of the qhp operon in response to the addition of n-butylamine to the culture medium)
Localisation: periplasm
Post-translational modification: structural features of the gamma subunit clearly indicate that it must undergo multiple posttranslational modifications before it can form an active QHNDH complex with the alpha and beta subunits. The qhpG gene encodes a putative FAD-dependent monooxygenase, which is required for the generation of the quinone cofactor in the gamma subunit
Variants: generation of of the gene disrupted mutant strains PdDELTAqhpF, PdDELTAqhpG, and PdDELTAqhpR
Subunits: heterotrimer (1 * 60000, alpha-subunit, + 1 * 37000, beta-subunit, + 1 * 9000, gamma-subunit, SDS-PAGE); QHNDH is composed of three nonidentical subunits, designated alpha, beta, and gamma. The alpha subunit, the largest, has a four-domain structure with two heme c groups contained in the N-terminal diheme cytochrome c-like domain. The beta subunit has a seven-bladed beta propeller structure that is well-conserved across quinoproteins. The gamma subunit, the smallest of the three, is buried inside the alpha subunit. It has a particularly unusual structure consisting mostly of featureless coils with a covalently bound quinone cofactor, cysteine tryptophylquinone (CTQ), derived from Trp and Cys residues, and three intrapeptidyl thioether cross-links formed between Cys and Glu or Asp residues. The gamma subunit clearly indicate that it must undergo multiple posttranslational modifications before it can form an active QHNDH complex with the alpha and beta subunits
Cloning: genes qhpA, qhpB, and qhpC encoding the alpha, beta, and gamma subunits of QHNDH, respectively. The structural genes encoding the three QHNDH subunits constitute an operon harboring six apparent open reading frames (ORFs) that are transcribed in a coordinated manner upon addition of amines to the culture medium. qhpADCBEF genes constitute a hexacistronic operon. DNA and amino acid sequence determination and analysis, and reverse transcription PCR expression analysis. Regulation of qhp genes, overview
Names used: QHNDH; quinohemoprotein amine dehydrogenase

Zelleke, T.; Marx, D. Free-energy landscape and proton transfer pathways in oxidative deamination by methylamine dehydrogenase (2017), Chemphyschem, 18, 208-222 .
Organisms: Paracoccus denitrificans
Protein: mauA (P22619), mauB (P29894) (alpha and beta subunits)
Reaction and mechanism: methylamine + H2O + 2 amicyanin = formaldehyde + NH3 + 2 reduced amicyanin (the rate-determining step in the reductive half-reaction of the bacterial enzyme methylamine dehydrogenase is the proton abstraction from the native substrate methylamine, ab initio QM/MM molecular dynamics simulations, average flow of electronic charge within the QM subsystem during proton transfer to OD1 computed from randomly selected subsets of the reactant, model comparisons, detailed overview)
Natural substrates and products: methylamine + H2O + 2 amicyanin -> formaldehyde + NH3 + 2 reduced amicyanin
Cofactors: tryptophan tryptophylquinone (TTQ)
Activators (+): amicyanin
Function: QM/MM molecular dynamics simulations at room temperature generate a multidimensional thermal free-energy landscape without restriction of the degrees of freedom beyond a multidimensional reaction subspace mapping two rather similar pathways for the underlying proton transfer to one of two aspartate carboxyl oxygen atoms, termed OD1 and OD2, which hydrogen bond with Thr122 and Trp108, respectively. Despite significant large-amplitude motion perpendicular to the one-dimensional proton transfer coordinate, due to fluctuations of the donor-acceptor distance of about 3 a, it is found that the one-dimensional proton transfer free-energy profiles are essentially identical to the minimum free-energy pathways on the multidimensional free-energy landscapes for both proton transfer channels. Proton transfer to one of the acceptor oxygen atoms (the OD2 site) is slightly favored in methylamine dehydrogenase both kinetically and thermodynamically. Modeling is based on the crysta structure of the substrate-free enzyme MADH from Paracoccus denitrificans resolved at 1.75 A, PDB ID 2BBK
Subunits: heterotetramer
Names used: MADH; methylamine dehydrogenase

Wilmot, C.; Yukl, E. MauG A di-heme enzyme required for methylamine dehydrogenase maturation (2013), Dalton Trans., 42, 3127-3135 .
Organisms: Paracoccus denitrificans
Protein: mauA (P22619), mauB (P29894) (alpha and beta subunits encoded by genes mauA and mauB)
Natural substrates and products: methylamine + H2O + 2 amicyanin -> formaldehyde + NH3 + 2 reduced amicyanin
Substrates and products: methylamine dehydrogenase (MADH) requires the cofactor tryptophan tryptophylquinone (TTQ) for activity
Cofactors: tryptophan tryptophylquinone (TTQ, methylamine dehydrogenase requires the cofactor tryptophan tryptophylquinone for activity. TTQ is a posttranslational modification that results from an 8-electron oxidation of two specific tryptophans in the MADH beta-subunit, betaTrp57 and betaTrp108. The final 6-electron oxidation is catalyzed by the unusual c-type di-heme enzyme, MauG. The di-ferric enzyme can react with H2O2, but atypically for c-type hemes the di-ferrous enzyme can react with O2 as well. In both cases, an unprecedented bis-Fe(IV) redox state is formed, composed of a ferryl heme (Fe(IV)=O) and the second heme as Fe(IV) stabilized by His-Tyr axial ligation. Bis-Fe(IV) MauG acts as a potent 2-electron oxidant. Catalysis is long-range and requires a hole hopping electron transfer mechanism. TTQ structure analysis, overview)
Activators (+): MauG (the di-heme enzyme is required for methylamine dehydrogenase maturation. MauG is highly unusual in that the di-ferrous c-type heme redox state can also bind and activate O2. Mixing preMADH with either di-ferric MauG and H2O2 or di-ferrous MauG and O2, leads to fully active MADH. Thus, MauG represents the final enzyme in MADH maturation, catalyzing a 6-electron oxidation to complete tryptophan tryptophyquinone, TTQ, biosynthesis. Upon reaction of di-ferric MauG with H2O2, an unprecedented high-valent species is formed, which Mossbauer spectroscopy showed contains both MauG hemes in the Fe(IV) oxidation state. Analysis of the crystal structure of MauG in complex with preMADH at 2.1 resolution, overview. MauG reaction mechanism and kinetics with preMADH and H2O2. MauG-dependent completion of TTQ biosynthesis requires a hole hopping electron transfer mechanism. Structure-function analysis. The MauG Y294H variant is unable to catalyze TTQ biosynthesis)
Function: malfunction (the genes mauF and mauE are membrane proteins with no homology to characterized proteins, and are thought to be involved in transport of MADH subunits into the periplasm. Knocking out either gene leads to no detectable beta-subunit in the periplasm, and an unusual beta-subunit leader sequence is consistent with it being trafficked by a specific transporter. The loss of mauF and mauE additionally leads to a drastic reduction in alpha-subunit. The third gene, mauD, is homologous to disulfide isomerases, and is likely specific to the MADH beta-subunit, which has six disulfides. In the absence of mauD, periplasmic alpha-subunit levels are close to normal, but again there is no detectable beta-subunit implying that the disulfides are key to beta-subunit stability. When the final required gene, mauG, is knocked out, there are normal levels of MADH alpha- and beta-subunit in the periplasm, but no methylamine dehydrogenase activity is present. This has focused attention on the mauG gene product as a likely participant in TTQ biosynthesis)
Localisation: periplasm
Post-translational modification: tryptophan tryptophyquinone, TTQ, the catalytic cofactor of enzyme MADH is not an exogenous cofactor but is instead derived from posttranslational modifications of the beta subunits of MADH via 8-electron oxidation of two specific tryptophans in the MADH beta-subunit, betaTrp57 and betaTrp108. The final 6-electron oxidation is catalyzed by the unusual c-type di-heme enzyme, MauG. reMADH has essentially the same structure as mature MADH, with preTTQ betaTrp108 coincident with its position in TTQ, and the plane of the betaTrp57-OH indole rotated about 20° from its position in TTQ
Subunits: heterotetramer (alpha2beta2, 2 * 42500, alpha-subunit, + 2 * 14200, beta-subunit, SDS-PAGE); MADH is a 114 kDa alpha2beta2 heterotetramer with two independent active sites, each containing a TTQ cofactor biosynthesized from betaTrp57 and betaTrp108 of the beta-subunit
Molecular weight: 114000 Da
Crystal structure: MauG in complex with preMADH, X-ray diffraction structure determination and analysis at 2.1 resolution
Cloning: the methylamine utilization (mau) gene cluster contains 11genes, two of which encode the 42.5 kDa alpha-(mauB) and the 14.2 kDa beta-subunits (mauA) of MADH, recombinant co-overexpression of genes mauAB in Rhodobacter sphaeroides in the presence of mauDEFG, the four genes required for MADH maturation results in an alpha2beta2 MADH protein that has no catalytic activity, because the protein contains all six beta-subunit disulfides, but has a partially synthesized TTQ cofactor with only a single -OH group added to the indole of betaTrp57 (betaTrp57-OH)
Names used: MADH; methylamine dehydrogenase

Feng, M.; Ma, Z.; Crudup, B.F.; Davidson, V.L. Properties of the high-spin heme of MauG are altered by binding of preMADH at the protein surface 40 A away (2017), FEBS Lett., 591, 1566-1572 .
Organisms: Paracoccus denitrificans
Protein: mauA (P22619), mauB (P29894) (alpha and beta subunits encoded by genes mauA and mauB)
Activators (+): amicyanin; MauG (a diheme enzyme, the diheme enzyme MauG catalyzes oxidative post-translational modifications of a protein substrate, precursor protein of methylamine dehydrogenase (preMADH), that binds to the surface of MauG. The high-spin heme iron of MauG is located 40A from preMADH. The ferric heme is an equilibrium of five- and six-coordinate states. PreMADH binding increases the proportion of five-coordinate heme three-fold. On reaction of MauG with H2O2 both hemes become FeIV. In the absence of preMADH the hemes autoreduce to ferric heme in a multistep process involving multiple electron and proton transfers. Binding of preMADH in the absence of catalysis alters the mechanism of autoreduction of the ferryl heme. Substrate binding alters the environment in the distal heme pocket of the high-spin heme over very long distance. MauG structure, PDB ID 3L4M. Kinetics overview)
Function: physiological function (the diheme enzyme MauG catalyzes oxidative post-translational modifications of a protein substrate, precursor protein of methylamine dehydrogenase (preMADH), that binds to the surface of MauG. Tinding of preMADH to MauG affects both the coordination state of the ferric high-spin heme, and the kinetic mechanism of the autoreduction of the bis-FeIV hemes. Binding sructure analysis, overview)
Cloning: recombinant expression of pre-MADH in Rhodobacter sphaeroides
Names used: MADH

Jo, M.; Shin, S.; Choi, M. Intra-electron transfer of amicyanin from newly derived active site to redox potential tuned type 1 copper site (2018), Appl. Biol. Chem., 61, 181-187 .
Organisms: Paracoccus denitrificans
Protein: mauA (P22619)
Natural substrates and products: methylamine + H2O + 2 amicyanin -> formaldehyde + NH3 + 2 reduced amicyanin
Names used: mauA; methylamine dehydrogenase

Jeoung, S.; Shin, S.; Choi, M. Copper-binding energetics of amicyanin in different folding states (2020), Metallomics, 12, 273-279 .
Organisms: Paracoccus denitrificans
Protein: mauA (P22619)
Natural substrates and products: methylamine + H2O + 2 amicyanin -> formaldehyde + NH3 + 2 reduced amicyanin
Names used: mauA; methylamine dehydrogenase